Caption: Directed evolution for enzymatic, intermolecular amidation. (A) Hypothesis of the putative reaction pathway (Piv = pivoloyl). (B) Model amidation reactions I and II. (C) Active site model of iAMD9 (based on crystal structure from PDB ID: 5ucw[]) with mutated residues highlighted. (D) Directed evolution of amidation activity for reaction I (blue) and reaction II (orange). For each variant, bars indicate total turnover numbers (TTNs) for the whole-cell reactions, while circles indicate enantiomeric excess (ee) of product (S)-5 (blue) and (R)-6 (orange). Refer to for experimental details.
Paper: Biocatalytic, Intermolecular C-H Bond Functionalization for the Synthesis of Enantioenriched Amides. Soumitra V. Athavale, et al. Angew Chem Int Ed Engl. ;60(47):24864-24869. PMC8578410, F2
Pathway figure: Biocatalytic, Intermolecular C-H Bond Functionalization for the Synthesis of Enantioenriched Amides
